Target: ATP6V0E1
Organism: Homo sapiens
Identifier: O15342
Protein name: V-type proton ATPase subunit e 1

Regulation collected from pathway and interaction resources:
CREB5 (Cyclic AMP-responsive element-binding protein 5) induces transcription of ATP6V0E1 [SIGNOR, TRRUST, DoRothEA confidence D; PMID 21132541]

Intercellular roles and location: intracellular, receptor, transmembrane